Chitin degradation in Escherichia coli O6:K15:H31 (strain 536 / UPEC)

Class: Glycan degradation

Member: Chitooligosaccharide deacetylase, gene chbG (ECP_1679), UniProt Q0TH97, EC 3.5.1.105
  N,N'-diacetylchitobiose + H2O = N-acetyl-beta-D-glucosaminyl-(1->4)-D-glucosamine + acetate [RHEA:27469]
  diacetylchitobiose-6'-phosphate + H2O = N'-monoacetylchitobiose-6'-phosphate + acetate [RHEA:35083]
  Cofactors: Mg(2+)
  Location: Cytoplasm
  Function: Involved in the degradation of chitin. ChbG is essential for growth on the acetylated chitooligosaccharides chitobiose and chitotriose but is dispensable for growth on cellobiose and chitosan dimer, the deacetylated form of chitobiose. Deacetylation of chitobiose-6-P and chitotriose-6-P is necessary for both the activation of the chb promoter by the regulatory protein ChbR and the hydrolysis of phosphorylated beta-glucosides by the phospho-beta-glucosidase ChbF. Catalyzes the removal of only one acetyl group from chitobiose-6-P to yield monoacetylchitobiose-6-P, the inducer of ChbR and the substrate of ChbF.
  Evidence for the pathway: by sequence model
